Pathway figure: MicroRNA variants as genetic determinants of bone mass
Paper: MicroRNA variants as genetic determinants of bone mass. Neha S. Dole, et al. Bone. ;84:57-68. PMC4755870, F4
Text mining of the figure suggests these Homo sapiens genes: NFKB1, TNFSF11, TNFRSF11A, TRAF6

Caption: miR-125a has a feed forward regulatory mechanism with the NF-κB pathway, miR-125a directly targets TNFAIP3, a negative regulator of NF-κB signaling. Note that the indicated interaction represents only some of the several regulatory mechanisms for miR-125a function in osteoclasts.
